# cytochrome P450 family 110
KEGG ortholog K23139
Symbol: CYP110
EC: 1.14.-.-

Functional classification:
* KEGG Orthology (KO) > Brite Hierarchies > Protein families: metabolism > Cytochrome P450
* Cytochrome P450 > Cytochrome P450, bacteria type > CYP110 family

Cross-references:
* COG: COG2124

References:
* Makino T et al. Biocatalytic synthesis of flavones and hydroxyl-small molecules by recombinant Escherichia coli cells expressing the cyanobacterial CYP110E1 gene. Microb Cell Fact 11:95 (2012) PMID:22809492 [CYP110E1]
